Organism: Mus musculus
Source: iPTMnet
Note: the organism is that of the substrates

Substrates (phosphorylation sites) (1):
- Dennd3 (DENN domain containing 3): S554 (UniProt); S572 (UniProt); PMID 25925668

Enzyme: ULK1
